One subsystem of Human-GEM, a genome-scale metabolic model of Homo sapiens: 32 reactions and 6 genes.

- acetyl-[ACP] + H+ + malonyl-[ACP] → [ACP] + acetoacetyl-[ACP] + CO2 in the cytosol. fatty-acid synthase system (acetyl-[ACP]) (EC 2.3.1.85, 2.3.1.179), encoded by OXSM or FASN. PMID 11750882, 4452359, 6137188, 7567999, 7834997, 8962082.
- acetoacetyl-[ACP] + H+ + NADPH → (R)-3-hydroxybutanoyl-[ACP] + NADP+ in the cytosol. (3R)-3-hydroxybutanoyl-[acyl-carrier protein]:NADP+ oxidoreductase (EC 2.3.1.85, 2.3.1.86, 1.1.1.100), encoded by FASN. PMID 11750882, 4452359, 6137188, 7567999, 7834997, 8962082.
- (R)-3-hydroxybutanoyl-[ACP] → but-2-enoyl-[ACP] + H2O in the cytosol. (3R)-3-hydroxybutanoyl-[acyl-carrier-protein] hydro-lyase (EC 2.3.1.85, 4.2.1.59), encoded by FASN. PMID 6137188, 8962082.
- but-2-enoyl-[ACP] + H+ + NADPH → butyryl-[ACP] + NADP+ in the cytosol. butyryl-[acp]:NADP+ trans-2-oxidoreductase (EC 2.3.1.85, 1.3.1.39), encoded by PECR or MECR or FASN.
- butyryl-[ACP] + H+ + malonyl-[ACP] → [ACP] + 3-oxohexanoyl-[ACP] + CO2 in the cytosol. fatty-acid synthase system (butyryl-[ACP]) (EC 2.3.1.85, 2.3.1.41, 2.3.1.179), encoded by OXSM or FASN. PMID 11750882, 4452359, 6137188, 7567999, 7834997, 8962082.
- 3-oxohexanoyl-[ACP] + H+ + NADPH → D-3-hydroxyhexanoyl-[ACP] + NADP+ in the cytosol. (3R)-3-hydroxyhexanoyl-[acyl-carrier-protein]:NADP+ oxidoreductase (EC 2.3.1.85, 2.3.1.86, 1.1.1.100), encoded by FASN. PMID 11750882, 4452359, 6137188, 7567999, 7834997, 8962082.
- D-3-hydroxyhexanoyl-[ACP] → (2E)-hexenoyl-[ACP] + H2O in the cytosol. (3R)-3-hydroxybutanoyl-[acyl-carrier-protein] hydro-lyase (EC 2.3.1.85, 4.2.1.59), encoded by FASN. PMID 7567999.
- (2E)-hexenoyl-[ACP] + H+ + NADPH → hexanoyl-[ACP] + NADP+ in the cytosol. hexanoyl-[acp]:NADP+ trans-2-oxidoreductase (EC 2.3.1.85, 1.3.1.39), encoded by FASN. PMID 7567999.
- H+ + hexanoyl-[ACP] + malonyl-[ACP] → [ACP] + 3-oxooctanoyl-[ACP] + CO2 in the cytosol. fatty-acid synthase system (hexanoyl-[ACP]) (EC 2.3.1.85, 2.3.1.41, 2.3.1.179), encoded by OXSM or FASN. PMID 11750882, 4452359, 6137188, 7567999, 7834997, 8962082.
- 3-oxooctanoyl-[ACP] + H+ + NADPH → (R)-3-hydroxyoctanoyl-[ACP] + NADP+ in the cytosol. (3R)-3-hydroxyoctanoyl-[acyl-carrier-protein]:NADP+ oxidoreductase (EC 2.3.1.85, 2.3.1.86, 1.1.1.100), encoded by FASN. PMID 11750882, 4452359, 6137188, 7567999, 7834997, 8962082.
- (R)-3-hydroxyoctanoyl-[ACP] → (2E)-octenoyl-[ACP] + H2O in the cytosol. (3R)-3-hydroxyoctanoyl-[acyl-carrier-protein] hydro-lyase (EC 2.3.1.85, 4.2.1.59), encoded by FASN. PMID 7567999.
- (2E)-octenoyl-[ACP] + H+ + NADPH → NADP+ + octanoyl-[ACP] in the cytosol. octanoyl-[acp]:NADP+ trans-2-oxidoreductase (EC 2.3.1.85, 1.3.1.39), encoded by FASN. PMID 7567999.
- H+ + malonyl-[ACP] + octanoyl-[ACP] → [ACP] + 3-oxodecanoyl-[ACP] + CO2 in the cytosol. fatty-acid synthase system (octanoyl-[ACP]) (EC 2.3.1.85, 2.3.1.41, 2.3.1.179), encoded by OXSM or FASN. PMID 11750882, 4452359, 6137188, 7567999, 7834997, 8962082.
- 3-oxodecanoyl-[ACP] + H+ + NADPH → (R)-3-hydroxydecanoyl-[ACP] + NADP+ in the cytosol. (3R)-3-hydroxydecanoyl-[acyl-carrier-protein]:NADP+ oxidoreductase (EC 2.3.1.85, 2.3.1.86, 1.1.1.100), encoded by FASN. PMID 11750882, 4452359, 6137188, 7567999, 7834997, 8962082.
- (R)-3-hydroxydecanoyl-[ACP] → (2E)-decenoyl-[ACP] + H2O in the cytosol. (3R)-3-hydroxydecanoyl-[acyl-carrier-protein] hydro-lyase (EC 2.3.1.85, 4.2.1.59), encoded by FASN. PMID 7567999.
- (2E)-decenoyl-[ACP] + H+ + NADPH → decanoyl-[ACP] + NADP+ in the cytosol. decanoyl-[acp]:NADP+ trans-2-oxidoreductase (EC 2.3.1.85, 1.3.1.39), encoded by FASN. PMID 7567999.
- decanoyl-[ACP] + H+ + malonyl-[ACP] → [ACP] + 3-oxododecanoyl-[ACP] + CO2 in the cytosol. fatty-acid synthase system (decanoyl-[ACP]) (EC 2.3.1.85, 2.3.1.41, 2.3.1.179), encoded by OXSM or FASN. PMID 11750882, 4452359, 6137188, 7567999, 7834997, 8962082.
- 3-oxododecanoyl-[ACP] + H+ + NADPH → D-3-hydroxydodecanoyl-[ACP] + NADP+ in the cytosol. (3R)-3-hydroxydodecanoyl-[acyl-carrier-protein]:NADP+ oxidoreductase (EC 2.3.1.85, 2.3.1.86, 1.1.1.100), encoded by FASN. PMID 11750882, 4452359, 6137188, 7567999, 7834997, 8962082.
- D-3-hydroxydodecanoyl-[ACP] → (2E)-dodecenoyl-[ACP] + H2O in the cytosol. (3R)-3-hydroxydodecanoyl-[acyl-carrier-protein] hydro-lyase (EC 2.3.1.85, 4.2.1.59), encoded by FASN. PMID 7567999.
- (2E)-dodecenoyl-[ACP] + H+ + NADPH → dodecanoyl-[ACP] + NADP+ in the cytosol. dodecanoyl-[acp]:NADP+ trans-2-oxidoreductase (EC 2.3.1.85, 1.3.1.39), encoded by FASN. PMID 7567999.
- dodecanoyl-[ACP] + H+ + malonyl-[ACP] → [ACP] + 3-oxotetradecanoyl-[ACP] + CO2 in the cytosol. fatty-acid synthase system (dodecanoyl-[ACP]) (EC 2.3.1.85, 2.3.1.41, 2.3.1.179), encoded by OXSM or FASN. PMID 11750882, 4452359, 6137188, 7567999, 7834997, 8962082.
- 3-oxotetradecanoyl-[ACP] + H+ + NADPH ⇌ HMA + NADP+ in the cytosol. (3R)-3-hydroxytetradecanoyl-[acyl-carrier-protein]:NADP+ oxidoreductase (EC 2.3.1.85, 2.3.1.86, 1.1.1.100), encoded by FASN. PMID 11750882, 4452359, 6137188, 7567999, 7834997, 8962082.
- HMA → (2E)-tetradecenoyl-[ACP] + H2O in the cytosol. (3R)-3-hydroxytetradecanoyl-[acyl-carrier-protein] hydro-lyase (EC 2.3.1.85, 4.2.1.59), encoded by FASN. PMID 7567999.
- (2E)-tetradecenoyl-[ACP] + H+ + NADPH → NADP+ + tetradecanoyl-[ACP] in the cytosol. tetradecanoyl-[acp]:NADP+ trans-2-oxidoreductase (EC 2.3.1.85, 1.3.1.39), encoded by FASN. PMID 7567999.
- H+ + malonyl-[ACP] + tetradecanoyl-[ACP] → [ACP] + 3-oxohexadecanoyl-[ACP] + CO2 in the cytosol. fatty-acid synthase system (tetradecanoyl-[ACP]) (EC 2.3.1.85, 2.3.1.41, 2.3.1.179), encoded by OXSM or FASN. PMID 11750882, 4452359, 6137188, 7567999, 7834997, 8962082.
- 3-oxohexadecanoyl-[ACP] + H+ + NADPH → (R)-3-hydroxypalmitoyl-[ACP] + NADP+ in the cytosol. (3R)-3-hydroxypalmitoyl-[acyl-carrier-protein]:NADP+ oxidoreductase (EC 2.3.1.85, 2.3.1.86, 1.1.1.100), encoded by FASN. PMID 11750882, 4452359, 6137188, 7567999, 7834997, 8962082.
- (R)-3-hydroxypalmitoyl-[ACP] → (2E)-hexadecenoyl-[ACP] + H2O in the cytosol. (3R)-3-hydroxypalmitoyl-[acyl-carrier-protein] hydro-lyase (EC 2.3.1.85, 4.2.1.59), encoded by FASN. PMID 7567999.
- (2E)-hexadecenoyl-[ACP] + H+ + NADPH → hexadecanoyl-[ACP] + NADP+ in the cytosol. hexadecanoyl-[acp]:NADP+ trans-2-oxidoreductase (EC 2.3.1.85, 1.3.1.39), encoded by FASN. PMID 7567999.
- acetyl-CoA + carboxybiotin-carboxyl-carrier → apoC-lys_btn + malonyl-CoA in the mitochondria. acetyl-CoA:carbon-dioxide ligase (ADP-forming) (EC 6.4.1.2), encoded by ACACB. PMID 10677481, 16721829, 17126822, 235695, 24055, 6116153, 6116159, 6116163, 6138355, 7732023, 9099716.
- apoC-lys_btn + ATP + HCO3- → ADP + carboxybiotin-carboxyl-carrier + H+ + Pi in the mitochondria. biotin carboxylase (apoC-lys_btn) (EC 6.4.1.2), encoded by ACACB. PMID 10677481, 16721829, 17126822, 235695, 24055, 6116153, 6116159, 6116163, 6138355, 7732023, 9099716.
- apoC-lys_btn + ATP + HCO3- → ADP + carboxybiotin-carboxyl-carrier + H+ + Pi in the cytosol. biotin-carboxyl-carrier-protein:carbon-dioxide ligase (ADP-forming) (EC 6.3.4.14), encoded by ACACA.
- acetyl-CoA + carboxybiotin-carboxyl-carrier → apoC-lys_btn + malonyl-CoA in the cytosol. carboxybiotin-carboxyl-carrier-protein:acetyl-CoA carboxytransferase (EC 6.4.1.2), encoded by ACACA.

Subsystem: Fatty acid biosynthesis (even-chain)